Regulon: sdpR regulon
Species: Bacillus subtilis subsp. subtilis str. 168
Database: Abasy Atlas
Regulator gene: BSU33790, transcriptional regulator of SdpC synthesis operon (ArsR family)

Activated targets (4):
- fadA (BSU32830), acetyl-CoA C-acyltransferase: weak evidence
- fadE (BSU32820), acyl-CoA dehydrogenase: weak evidence
- fadN (BSU32840), enoyl-CoA hydratase: weak evidence
- fadM (BSU32850), proline dehydrogenase 1: weak evidence

Repressed targets (2):
- sdpR (BSU33790), transcriptional repressor SdpR: weak evidence
- sdpI (BSU33780), immunity protein SdpI: weak evidence
